Organism: Thermosynechococcus elongatus BP-1
Source: RegPrecise 3
Regulator type: RNA regulatory element
Size: 1 genes in 1 operons
Method: comparative genomics reconstruction; positions are relative to the first gene's start codon

Regulated operons:
- thiC. Element: CGACATGCTAGGGGT... at -106 (score 62.7). Genes: thiC: Phosphomethylpyrimidine synthase.

Regulon: TPP regulon
Biological process: Thiamine biosynthesis
Effector: Thiamine pyrophosphate
Regulator family: RF00059
Regulog: TPP - Cyanobacteria
